ATF2 (Homo sapiens): relations recorded in Comparative Toxicogenomics Database
This database curates links between chemicals and genes. Its gene-to-gene pairs are inferred by rule, often only because both genes are linked to the same chemical, so the cited papers may not show a direct effect.

ATF2 controls expression of ADAM17 [PMID 23791922]; BCL2 [PMID 17219413, 30090515]; CCND1 [PMID 7559524, 9990041, 10201372, 10318916, 10500157, 11243864 and 13 more]; CXCL8 [PMID 17036053, 30090515]; IL6 [PMID 10037779, 26763395]; MIR122 [PMID 23791922]; MMP1 [PMID 30090515]; PCNA [PMID 30090515]; PPP2CA [PMID 23288922]; PTGS2 [PMID 30090515]; TNF [PMID 23288922, 30090515].
ATF2 has its expression controlled by DUSP10 [PMID 29165873]; IFNG [PMID 19549798]; NOG [PMID 27188386]; TNF [PMID 19549798, 22705379].
ATF2 has its state changed by ABCB1 [PMID 25728017, 28903495]; ALAD [PMID 16341691, 19515364, 20510440, 28903495, 30025905, 30081045]; ALDH2 [PMID 28212632, 28903495]; BACH1 [PMID 28903495, 36096218]; CYP2D6 [PMID 21402134, 23288922, 23791922]; CYP2E1 [PMID 15051535, 23288922, 23791922]; CYP3A4 [PMID 21402134, 23288922, 23791922]; CYP3A5 [PMID 21402134, 23288922, 23791922]; GCLM [PMID 25728017, 28903495]; GSTT1 [PMID 25728017, 28903495]; HECTD4 [PMID 28212632, 28903495]; IL18; MAP2K4 [PMID 24910982]; MPO [PMID 1666626, 23288922, 23791922]; MT2A [PMID 22005883, 28903495]; MYL2 [PMID 28212632, 28903495]; PLD1 [PMID 26763395]; SLC11A2 [PMID 25483413, 28903495]; SLC4A7 [PMID 17687451, 28903495]; STIM1 [PMID 24953315, 28903495]; TGFB1; TRPC1 [PMID 24953315, 28903495]; VDR [PMID 19515364, 20692022, 23433214, 28903495].
ATF2 is affected by (+)-Pimaric acid [PMID 22705379]; (-)-anisomycin [PMID 12663670, 28975372]; (R,R,R)-alpha-tocopherol [PMID 14645110]; 17beta-estradiol [PMID 19167446]; 2,3,7,8-tetrachlorodibenzodioxine [PMID 24469321]; 2-(2-amino-3-methoxyphenyl)chromen-4-one [PMID 24469321]; 4-(ethoxymethylene)-2-phenyloxazol-5-one [PMID 23999411]; Arsenic [PMID 25304211, 32525701, 33736254]; Arsenic Trioxide [PMID 24934751, 29266867]; Copper [PMID 15367699, 30911355]; Dasatinib [PMID 29266867]; FR900359 [PMID 37730182]; Goe 6976 [PMID 26763395]; KT 5720 [PMID 26049102]; Lactic Acid [PMID 30851411]; N-acetyl-L-cysteine [PMID 22288910]; Resveratrol [PMID 18222423, 26446263]; SB 203580 [PMID 18215737, 21303922, 23591579, 24469321, 26763395]; SB-202190 [PMID 12663670, 16169935, 19720122, 23288922, 23791922]; U0126 [PMID 22288910, 23836369]; Vitamin E [PMID 11522656]; acrolein [PMID 32699268]; aflatoxin B1 [PMID 27153756]; alpha-pinene [PMID 32699268]; andrographolide [PMID 29165873].
ATF2 is affected by anthra[1,9-cd]pyrazol-6(2H)-one [PMID 12393500, 12663670, 22003962, 23591579, 23791922, 23836369 and 1 more]; apocynin [PMID 22288910]; arachidonic acid [PMID 19720122]; aristolochic acid A [PMID 33212167]; atrazine [PMID 22378314]; benzo[a]pyrene [PMID 17879257, 22300585, 24910982, 27901495]; benzo[a]pyrene diol epoxide I [PMID 19150397]; bisphenol A [PMID 31601247]; bortezomib [PMID 12393500, 20977926]; bucladesine [PMID 26049102]; carbamazepine [PMID 24752500]; chelator [PMID 30911355]; chromium trioxide [PMID 9728050]; cisplatin [PMID 12663670, 27514524]; cobalt dichloride [PMID 19376846, 29165873]; copper(II) sulfate [PMID 9728050, 19549813]; coumestrol [PMID 19167446]; crocidolite asbestos [PMID 17191120]; curcumin [PMID 26409325]; cyclosporin A [PMID 20106945, 25562108]; deoxynivalenol [PMID 22846391]; diclofenac [PMID 24752500]; dicrotophos [PMID 28302478]; diethylstilbestrol [PMID 36621641]; disulfiram [PMID 15367699].
ATF2 is affected by dorsomorphin [PMID 27188386]; doxorubicin [PMID 29803840]; etoposide [PMID 12663670]; fulvestrant [PMID 31601247]; glycosylphosphatidylinositol [PMID 17030583]; hexadecanoic acid [PMID 33736254]; hydrogen peroxide [PMID 18951874]; hydrolysable tannin [PMID 15976037]; hydroquinone [PMID 23288922, 23791922]; lead(0) [PMID 28903495]; linalool [PMID 19922762]; manganese(II) chloride [PMID 19084589, 20152896]; melatonin [PMID 23591579]; methotrexate [PMID 24449571]; methyl methanesulfonate [PMID 12663670]; methylarsonous acid [PMID 20886546]; microcystin-LR [PMID 27393157]; oxybenzone [PMID 36581016]; ozone [PMID 32699268]; perfluorooctane-1-sulfonic acid [PMID 27153767]; phenylarsine oxide [PMID 26763395]; piperine [PMID 15531295]; polycyclic arene [PMID 24910982]; pterostilbene [PMID 19549798]; quercetin [PMID 27514524].
ATF2 is affected by selenomethionine [PMID 17222674]; sertraline [PMID 24865413]; sevoflurane [PMID 18349187]; silver molecular entity [PMID 29703973]; sodium arsenite [PMID 9728050, 11807808, 12016162, 12220541, 15292961, 16797887 and 5 more]; tamoxifen [PMID 14645110]; tributylstannane [PMID 21626652]; trichostatin A [PMID 26272509, 27188386]; valproic acid [PMID 23179753, 29154799]; vanadyl sulfate [PMID 9728050]; volatile organic compound [PMID 32699268]; zinc sulfate [PMID 9728050].
ATF2 is in a complex with ABCC2; JUN [PMID 14681455, 20102225, 23661758, 28186491, 31799611]; MIR122; MMP1; PPP2CA.